Enzyme class EC 1.5.3.-: Oxidoreductases > Acting on the CH-NH group of donors > With oxygen as acceptor

Members:

- EC 1.5.3.1: sarcosine oxidasee (formaldehyde-forming). sarcosine + O2 + H2O = formaldehyde + glycine + H2O2
- EC 1.5.3.2: N-methyl-L-amino-acid oxidase. an N-methyl-L-amino acid + O2 + H2O = an L-alpha-amino acid + formaldehyde + H2O2
- EC 1.5.3.3: Deleted entry
- EC 1.5.3.4: N(6)-methyl-lysine oxidase. N(6)-methyl-L-lysine + O2 + H2O = L-lysine + formaldehyde + H2O2
- EC 1.5.3.5: (S)-6-hydroxynicotine oxidase. (S)-6-hydroxynicotine + O2 + H2O = 6-hydroxypseudooxynicotine + H2O2
- EC 1.5.3.6: (R)-6-hydroxynicotine oxidase. (R)-6-hydroxynicotine + O2 + H2O = 6-hydroxypseudooxynicotine + H2O2
- EC 1.5.3.7: L-pipecolate oxidase. L-pipecolate + O2 = L-1-piperideine-6-carboxylate + H2O2 + H(+)
- EC 1.5.3.8: Transferred entry: 1.3.3.8 (tetrahydroberberine oxidase)
- EC 1.5.3.9: Transferred entry: 1.21.3.3 (reticuline oxidase)
- EC 1.5.3.10: dimethylglycine oxidase. N,N-dimethylglycine + (6S)-5,6,7,8-tetrahydrofolate + O2 = sarcosine + (6R)-5,10-methylene-5,6,7,8-tetrahydrofolate + H2O2
- EC 1.5.3.11: Transferred entry: 1.5.3.13 (N(1)-acetylpolyamine oxidase), 1.5.3.14 (polyamine oxidase (propane-1,3-diamine-forming)), 1.5.3.15 (N(8)-acetylspermidine oxidase (propane-1,3-diamine-forming)), 1.5.3.16 (spermine oxidase) and 1.5.3.17 (non-specific polyamine oxidase)
- EC 1.5.3.12: dihydrobenzophenanthridine oxidase. (1) dihydrosanguinarine + O2 + H(+) = sanguinarine + H2O2. (2) dihydrochelirubine + O2 + H(+) = chelirubine + H2O2. (3) dihydromacarpine + O2 + H(+) = macarpine + H2O2
- EC 1.5.3.13: N(1)-acetylpolyamine oxidase. (1) N(1)-acetylspermidine + O2 + H2O = 3-acetamidopropanal + putrescine + H2O2. (2) N(1)-acetylspermine + O2 + H2O = 3-acetamidopropanal + spermidine + H2O2
- EC 1.5.3.14: polyamine oxidase (propane-1,3-diamine-forming). spermidine + O2 + H2O = 4-aminobutanal + propane-1,3-diamine + H2O2
- EC 1.5.3.15: N(8)-acetylspermidine oxidase (propane-1,3-diamine-forming). N(8)-acetylspermidine + O2 + H2O = 4-acetamidobutanal + propane-1,3-diamine + H2O2
- EC 1.5.3.16: spermine oxidase. spermine + O2 + H2O = 3-aminopropanal + spermidine + H2O2
- EC 1.5.3.17: non-specific polyamine oxidase. (1) spermine + O2 + H2O = 3-aminopropanal + spermidine + H2O2. (2) spermidine + O2 + H2O = 3-aminopropanal + putrescine + H2O2. (3) N(1)-acetylspermine + O2 + H2O = 3-acetamidopropanal + spermidine + H2O2. (4) N(1)-acetylspermidine + O2 + H2O = 3-acetamidopropanal + putrescine + H2O2
- EC 1.5.3.18: L-saccharopine oxidase. L-saccharopine + O2 + H2O = (S)-2-amino-6-oxohexanoate + L-glutamate + H2O2
- EC 1.5.3.19: 4-methylaminobutanoate oxidase (formaldehyde-forming). 4-(methylamino)butanoate + O2 + H2O = 4-aminobutanoate + formaldehyde + H2O2
- EC 1.5.3.20: N-alkylglycine oxidase. an N-alkylglycine + O2 + H2O = an alkylamine + glyoxylate + H2O2
- EC 1.5.3.21: 4-methylaminobutanoate oxidase (methylamine-forming). 4-(methylamino)butanoate + O2 + H2O = succinate semialdehyde + methylamine + H2O2
- EC 1.5.3.22: coenzyme F420H2 oxidase. 2 reduced coenzyme F420-(gamma-L-Glu)(n) + O2 = 2 oxidized coenzyme F420-(gamma-L-Glu)(n) + 2 H2O + 2 H(+)
- EC 1.5.3.23: glyphosate oxidoreductase. 2 glyphosate + O2 = 2 aminomethylphosphonate + 2 glyoxylate + 2 H(+)
- EC 1.5.3.24: sarcosine oxidase (5,10-methylenetetrahydrofolate-forming). sarcosine + (6S)-5,6,7,8-tetrahydrofolate + O2 = (6R)-5,10-methylene-5,6,7,8-tetrahydrofolate + glycine + H2O2
- EC 1.5.3.25: fructosyl amine oxidase (glucosone-forming). an N-(1-deoxy-beta-D-fructopyranos-1-yl)amine + O2 + H2O = an aliphatic amine + 2-dehydro-D-glucose + H2O2
- EC 1.5.3.26: fructosyl amine oxidase (fructosamine-forming). an N-(1-deoxy-beta-D-fructopyranos-1-yl)amine + O2 + H2O = (1-deoxy-D-fructos-1-yl)amine + an aldehyde + H2O2
- EC 1.5.3.27: 2-(methylaminoethyl)phosphonate oxidase. 2-(methylaminoethyl)phosphonate + O2 + H2O = phosphonoacetaldehyde + methylamine + H2O2
- EC 1.5.3.n1: Transferred entry: 1.5.3.16 (spermine oxidase)
- EC 1.5.3.n2: Transferred entry: 1.5.3.16 (spermine oxidase)
- EC 1.5.3.n3: Transferred entry: 1.5.3.13 (N(1)-acetylpolyamine oxidase) and 1.5.3.16 (spermine oxidase)
- EC 1.5.3.n4: Transferred entry: 1.5.3.13 (N(1)-acetylpolyamine oxidase)
- EC 1.5.3.n5: Transferred entry: 1.5.3.16 (spermine oxidase)
- EC 1.5.3.n6: Transferred entry: 1.5.3.14 (polyamine oxidase (propane-1,3-diamine-forming)) and 1.5.3.15 (N(8)-acetylspermidine oxidase (propane-1,3-diamine-forming))
- EC 1.5.3.n7: Transferred entry: 1.5.3.14 (polyamine oxidase (propane-1,3-diamine-forming)) and 1.5.3.15 (N(8)-acetylspermidine oxidase (propane-1,3-diamine-forming))
- EC 1.5.3.n8: Transferred entry: 1.5.3.14 (polyamine oxidase (propane-1,3-diamine-forming)) and 1.5.3.15 (N(8)-acetylspermidine oxidase (propane-1,3-diamine-forming))
- EC 1.5.3.n9: Transferred entry: 1.5.3.14 (polyamine oxidase (propane-1,3-diamine-forming)) and 1.5.3.15 (N(8)-acetylspermidine oxidase (propane-1,3-diamine-forming))
- EC 1.5.3.n10: Transferred entry: 1.5.3.13 (N(1)-acetylpolyamine oxidase)
